Curated lipid reactions of one Mus musculus enzyme (SwissLipids):

- hexadecanoyl-CoA + sphinganine => CoA + H+ + N-hexadecanoylsphinganine [RHEA:36540]
- octadecanoyl-CoA + sphinganine => CoA + H+ + N-(octadecanoyl)-sphinganine [RHEA:36548]
- octadecasphinganine + tetradecanoyl-CoA => H+ + N-(tetradecanoyl)-sphinganine + CoA [RHEA:36572]
- octadecasphinganine + (9Z)-octadecenoyl-CoA => N-(9Z-octadecenoyl)-sphinganine + CoA + H+ [RHEA:36576]
- sphing-4-enine + hexadecanoyl-CoA => CoA + H+ + N-(hexadecanoyl)-sphing-4-enine [RHEA:36688]

The entry described above is Cers5 (Ceramide synthase 5, Q9D6K9), Mus musculus.